Curated chemical-gene interactions, Comparative Toxicogenomics Database
Organism: Sus scrofa

The compound affects the expression of mRNA:
- LEP (PMID 10628429)

Compound: Okadaic Acid (MeSH D019319)
